Selenocysteinyl-tRNA(Sec) biosynthesis in Saccharolobus islandicus (strain L.S.2.15 / Lassen #1) (Sulfolobus islandicus)

Class: Aminoacyl-tRNA biosynthesis

Sub-pathway: L-seryl-tRNA(Sec) from L-serine and tRNA(Sec)
Step 1 of 1: Serine--tRNA ligase, gene serS (LS215_1638), UniProt C3MQH9, EC 6.1.1.11
  tRNA(Ser) + L-serine + ATP = L-seryl-tRNA(Ser) + AMP + diphosphate + H(+) [RHEA:12292]
  tRNA(Sec) + L-serine + ATP = L-seryl-tRNA(Sec) + AMP + diphosphate + H(+) [RHEA:42580]
  Location: Cytoplasm
  Evidence for the pathway: by sequence model
